Imam2013 - Metabolic network in Rhodobacter sphaeroides (iRsp1140) (BioModels MODEL1304240000): Photosynthesis proteins
Organism: Cereibacter sphaeroides
1 reaction and 9 genes.

- 2 Photon + Ubiquinone + 2 Ferrocytochromec + 2 H <=> Ubiquinol + 2 Ferricytochromec in the cytosol. LHI-RC-LHII, encoded by (RSP_0258 and RSP_6108) and (RSP_0257 and RSP_0256 and RSP_0255) and (RSP_6158 and RSP_6256 and RSP_0314 and RSP_1556).